Ferrohemoglobins (cpd27066) in ModelSEED biochemistry

formula C40H38R2FeN7O5-, charge -1; SMILES *[NH2+][C@@H](Cc1c[nH]c[n]1[Fe-2]123[n]4c5cc6c(C)c(CCC(=O)[O-])c(cc7c(CCC(=O)[O-])c(C)c(cc8c(C=C)c(C)c(cc4c(C=C)c5C)[n+]81)[n]72)[n+]63)C(*)=O

Synonyms: a ferrohemoglobin

MetaCyc Ferrohemoglobins

Formed in:
- NADH + 2 Ferrihemoglobins <=> NAD + 2 Ferrohemoglobins (rxn21477, EC 1.6.2.2)
- H2O + NO + Ferrihemoglobins <=> H+ + Nitrite + Ferrohemoglobins (rxn41331, EC 1.7.2.-)
- H2O + NH3 + 2 Ferrihemoglobins <=> 3 H+ + Hydroxylamine + 2 Ferrohemoglobins (rxn46611)
- Hydroxylamine + 3 Ferrihemoglobins <=> 3 H+ + NO + 3 Ferrohemoglobins (rxn46727)
Consumed in:
- O2 + H+ + Ferrohemoglobins <=> Oxyhemoglobins (rxn21493)